Meclocycline sulfosalicylate (USP)
KEGG drug D02477
Also called: Meclan (TN)

Properties:
* Formula: C22H21ClN2O8. C7H6O6S
* Exact mass: 694.0872
* Mol weight: 695.05

Efficacy:
* Antibacterial, Protein biosynthesis inhibitor

Targets:
* 30S ribosomal subunit

Class:
* Antibacterial
* DG01197  Tetracycline antibiotic

Classification:
* Anatomical Therapeutic Chemical (ATC) classification > D DERMATOLOGICALS > D10 ANTI-ACNE PREPARATIONS > D10A ANTI-ACNE PREPARATIONS FOR TOPICAL USE > D10AF Antiinfectives for treatment of acne > D10AF04 Meclocycline
* Drug groups > Antibacterial > DG01197  Tetracycline antibiotic > DG00437  Meclocycline
* Antimicrobials > Antibacterials > Protein biosynthesis inhibitor > Tetracycline

Comment:
* ATC code: D10AF04
* Chemical structure group: DG00437

Cross-references:
* CAS: 73816-42-9
* PubChem: 7849532
* LigandBox: D02477
* NIKKAJI: J299.460G
